Pathway figure: Mechanism of action of possible anti-SARS-CoV-2 drugs on the interferon signaling pathway
Paper: Interferon-inducer antivirals: Potential candidates to combat COVID-19. Ashkan Bagheri, et al. Int Immunopharmacol. 2020 Dec 1 ;91:107245-107245. PMC7705326, F1
Text mining of the figure suggests these Homo sapiens genes: IFNG, TYK2, JAK1, JAK2, STAT1, STAT2, STAT4, MTOR, TLR3, TLR9, MCL1, IRF7, MYD88, IRF9, STAT3, TRAF3, IRF1, TBK1, IRF3

Caption: The mechanism of action of possible anti-SARS-CoV-2 drugs on the interferon signaling pathway.
